Text mining of the figure suggests these Homo sapiens genes: RAF1, RNASE3, MAP2K7, MAP2K1, MAP2K2, EPHB2, MAPK1, MAPK3, OPN1MW, AKT1, AKT2, AKT3, MTOR, CNR2

Caption: Antitumor effects mediated by CBD on TNBC and ER+ breast cancer. (A) In TNBC, CBD decreases cell proliferation by activating TRPV1 and PPAR, through the inhibition of cyclin D1 and mTOR, promoting apoptosis, which is also caused by autophagy through the induction of endoplasmic reticulum stress, leading to the inhibition of AKT and mTOR signaling. The inhibition of EGFR decreases cell survival, through the inhibition of either AKT or NF-kB, and downregulation of the Raf-1/MEK/ERK signaling pathway, which decreases the metastatic potential directly or through the inhibition of Id-1. The latter can also be promoted by ROS. (B) In ER+ breast tumors, CBD, through the activation of PPAR, induces inhibition of mTOR and cyclin D1, causing apoptosis and a reduction in cell survival. CBD can also induce apoptosis through the activation of TRPV1 via endoplasmic reticulum stress. CBD inhibits aromatase and decreases its protein levels, downregulates ERα and upregulates ERβ. D1: cyclin D1; ERα: estrogen receptor α; ERβ: estrogen receptor β; ER stress: endoplasmic reticulum stress; mTOR: mammalian target or rapamycin; PPAR: peroxisome proliferator-activated receptor; ROS: reactive oxygen species; TRPV1: transient receptor potential vanilloid 1; AKT: protein kinase B; CB1: cannabinoid receptor 1; CB2: cannabinoid receptor 2; EGFR: epidermal growth factor receptor; ERK: extracellular signal-regulated kinase; MEK: mitogen-activated protein kinase kinase; NF-kB: nuclear factor kB; Raf-1: proto-oncogene Raf-1.
Paper: Cannabinoids in Breast Cancer: Differential Susceptibility According to Subtype. Cristina Ferreira Almeida, et al. Molecules. 2022 Jan;27(1):156. PMC8746990, F3
Pathway figure: Cannabinoids in Breast Cancer: Differential Susceptibility According to Subtype
